A KEGG ortholog group

[Pathways]
  Cytokine-cytokine receptor interaction (map04060)
  NF-kappa B signaling pathway (map04064)
  Osteoclast differentiation (map04380)
  map04900 (map04900)
  Prolactin signaling pathway (map04917)
  Parathyroid hormone synthesis, secretion and action (map04928)
  Chemical carcinogenesis - receptor activation (map05207)
  Breast cancer (map05224)
  Rheumatoid arthritis (map05323)

[Diseases]
  Osteopetrosis (H00436)
  Giant cell tumor of bone (H01470)

[Functional classification]
  KEGG Orthology (KO) > Brite Hierarchies > Protein families: signaling and cellular processes > Cytokines and neuropeptides
  KEGG Orthology (KO) > Brite Hierarchies > Protein families: signaling and cellular processes > CD molecules
  Cytokines and neuropeptides > Cytokines > Tumor necrosis fators
  CD molecules > Proteins

Name of this ortholog: tumor necrosis factor ligand superfamily member 11
KEGG ortholog K05473
Symbol: TNFSF11, RANKL, CD254

[Genes in model organisms]
  Homo sapiens (human): TNFSF11
  Mus musculus (house mouse): Tnfsf11
  Rattus norvegicus (rat): Tnfsf11

[Cross-references]
  GO: 0005164

[References]
  Anderson DM et al. A homologue of the TNF receptor and its ligand enhance T-cell growth and dendritic-cell function. Nature 390:175-9 (1997) PMID:9367155
